Text mining of the figure suggests these Homo sapiens genes: CD80, CD86, BCR

Caption: Regulatory role of the PI3K/Akt/mTOR pathway in immune cells. This schematic diagram systematically illustrates the core role of the PI3K/Akt/mTOR signaling pathway as a key hub in coordinating innate and adaptive immune responses. The pathway integrates signals from cell membrane receptors (e.g., RTK, GPCR, TLR, TCR, BCR), catalyzes the generation of PIP3, sequentially activates Akt and mTORC1/2, and subsequently regulates transcription, translation, metabolic reprogramming, and cytoskeletal reorganization, thereby determining the activation, differentiation, metabolism, and functional fate of immune cells. Left side (Myeloid cells): This pathway precisely regulates the functions of different myeloid cell subsets. In macrophages, it dynamically balances M1 (pro-inflammatory)/M2 (repair) polarization; in dendritic cells, mTORC1 drives their maturation and antigen presentation function; in plasmacytoid dendritic cells (pDCs), it promotes type I interferon (IFN-α/β) production; in neutrophils, the GPCR-PI3Kγ-PIP3 axis guides chemotaxis; in eosinophils and basophils, this pathway is involved in regulating their activation, degranulation, and roles in mediating allergic and anti-parasitic immune responses. Right side (Lymphoid cells): In adaptive immune cells, this pathway is a core driver of cell activation and differentiation. In T cells, TCR signaling strongly activates this pathway, driving metabolic reprogramming such as glycolysis, providing energy and biosynthetic materials for clonal expansion, and decisively influencing the differentiation fate of CD4+ T cell subsets (Th1, Th17, Treg, etc.); in B cells, BCR signaling via this pathway regulates their proliferation, germinal center reaction, and antibody secretion; the rapid effector functions of innate-like lymphocytes (e.g., NKT, MAIT cells) are also regulated by it
Paper: The role and significance of the PI3K/Akt-mTOR signaling pathway in infectious diseases. Ganggang Sheng, et al. Front Cell Infect Microbiol. 2026 Mar 30;16(NA). PMC13070949, F2
Pathway figure: Regulatory role of the PI3K/Akt/mTOR pathway in immune cells
